Organism: Escherichia coli O17:K52:H18 (strain UMN026 / ExPEC)

Sub-pathway: L-serine from 3-phospho-D-glycerate
Step 2 of 3: Phosphoserine aminotransferase, gene serC (ECUMN_1100), UniProt B7NAQ6, EC 2.6.1.52
  O-phospho-L-serine + 2-oxoglutarate = 3-phosphooxypyruvate + L-glutamate [RHEA:14329]
  4-(phosphooxy)-L-threonine + 2-oxoglutarate = (R)-3-hydroxy-2-oxo-4-phosphooxybutanoate + L-glutamate [RHEA:16573]
  Cofactors: pyridoxal 5'-phosphate
  Location: Cytoplasm
  Evidence for the pathway: by sequence model

Pathway: L-serine biosynthesis (amino-acid biosynthesis) in Escherichia coli O17:K52:H18 (strain UMN026 / ExPEC).
